Betaine biosynthesis via choline pathway in Escherichia coli O45:K1 (strain S88 / ExPEC)

Class: Amine and polyamine biosynthesis

Regulator: HTH-type transcriptional regulator BetI, gene betI (ECS88_0321), UniProt B7MCD2
  Function: Repressor involved in the biosynthesis of the osmoprotectant glycine betaine. It represses transcription of the choline transporter BetT and the genes of BetAB involved in the synthesis of glycine betaine (By similarity).

Sub-pathway: betaine aldehyde from choline (cytochrome c reductase route)
Step 1 of 1: Oxygen-dependent choline dehydrogenase, gene betA (ECS88_0319), UniProt B7MCD0, EC 1.1.99.1, 1.2.1.8
  choline + A = betaine aldehyde + AH2 [RHEA:17433]
  betaine aldehyde + NAD(+) + H2O = glycine betaine + NADH + 2 H(+) [RHEA:15305]
  Cofactors: FAD
  Function: Involved in the biosynthesis of the osmoprotectant glycine betaine. Catalyzes the oxidation of choline to betaine aldehyde and betaine aldehyde to glycine betaine at the same rate.
  Evidence for the pathway: by sequence model

Sub-pathway: betaine from betaine aldehyde
Step 1 of 1: Betaine aldehyde dehydrogenase, gene betB (ECS88_0320), UniProt B7MCD1, EC 1.2.1.8
  betaine aldehyde + NAD(+) + H2O => glycine betaine + NADH + 2 H(+) [RHEA:15305]
  Cofactors: K(+)
  Evidence for the pathway: by sequence model
